Operon: mqsRA
Organism: Escherichia coli K-12 MG1655
Source: RegulonDB 14.5
Location: 3167851-3168544, reverse strand
Promoter sequences: the transcription start is the capital letter

Genes in order:
1. mqsR (b3022): mRNA interferase toxin MqsR
2. mqsA (b3021): antitoxin of the MqsRA TA system / DNA-binding transcriptional repressor MqsA

Transcription units:
- mqsR, mqsA, from promoter mqsRp1 (sigma70), start -109 from mqsR, sequence caaactggcgctactaatgcgccactttcttatatggtcaatcactttccttaaagaataCgttttgtgtggtcactatct; repressed by MqsA. Strong evidence, PMID 19690171, 19909729, 18309357, 16768798, 14727089, 16352847, 19943910.
- mqsR, mqsA, from promoter mqsRp2 (sigma70), start -18 from mqsR, sequence aactaaccttttaggtgctttttcattgctgtaattaaccttttaggttataactaaagtAacagggaggcgggggttatg. Strong evidence, PMID 19690171, 20233923.
- mqsA, from promoter mqsAp1 (sigma70), start -40 from mqsA, sequence tggcaggatgtttacagacccaggcttgttacaggccaggtttatcttaaaattacggtaAttcatgacgtactgatcgtc. Unrated evidence.
- mqsA, from promoter mqsAp2 (sigma70), start -151 from mqsA, sequence ttaaatgcagatgagttaggtttggattttgatggtatgtgtaatgttatcattggattaTcagagagcgacttttataaa. Unrated evidence.
